Organism: Homo sapiens
Source: CollecTRI
Content: signed transcription factor to target gene interactions collected from curated and text-mined resources

Activated targets (3):
- TEK (TEK receptor tyrosine kinase): ExTRI, TRRUST; PMID 10347092, 10347098, 11157678, 11967990
- VCP (valosin containing protein): DoRothEA-A, ExTRI, GEREDB, HTRI, SIGNOR, TRRUST; PMID 17368566, 18544453
- CD3D (CD3 delta subunit of T-cell receptor complex): TFactS; PMID 12324448

Targets with no sign in the literature, counted as activated by default (8):
- ANGPT1 (angiopoietin 1): ExTRI; PMID 11967990
- TIE1 (tyrosine kinase with immunoglobulin like and EGF like domains 1): ExTRI; PMID 11157678
- LYN (LYN proto-oncogene, Src family tyrosine kinase): ExTRI; PMID 8756667
- BLK (BLK proto-oncogene, Src family tyrosine kinase): ExTRI, NTNU curated; PMID 14970218, 8756667
- MMP1 (matrix metallopeptidase 1): ExTRI; PMID 10913304
- NOS2 (nitric oxide synthase 2): ExTRI; PMID 12896968
- CD79A (CD79a molecule): ExTRI; PMID 8756667
- ANGPT2 (angiopoietin 2): ExTRI; PMID 11967990

Transcription factor: ELF2 (E74 like ETS transcription factor 2)
